B3gnt2 (MGI:MGI:1889505)
GO-CAM causal activity model. Organism: Mus musculus.

Annotated activities:
- B3gnt2 acts causally upstream of or within axon guidance (occurs in olfactory epithelium) [mutant phenotype: PMID 15728829]
- B3gnt2 acts causally upstream of or within axon guidance (occurs in main olfactory bulb) [mutant phenotype: PMID 15728829]
- B3gnt2 acts causally upstream of or within glycoprotein biosynthetic process [mutant phenotype: PMID 15728829]
- B3gnt2 acts causally upstream of or within cellular response to leukemia inhibitory factor [expression pattern: PMID 20439489]
- B3gnt2 acts causally upstream of or within axon guidance (occurs in vomeronasal sensory neuron) [mutant phenotype: PMID 23006775]
- B3gnt2 acts causally upstream of or within sensory perception of smell [mutant phenotype: PMID 15728829]